Ligand: [(3-Ph-Pr6), His7,D-Ala11,D-Pro13,ψ13-14),Phe14]bombesin-(6-14)
Type: peptide

Targets:
1. BB2 receptor [Grpr] (antagonist; pIC50 12.0; mouse; PMID 8446610)
2. BB2 receptor [GRPR] (antagonist, selective; pIC50 9.2; human; PMID 8446610, 19463875)